Organism: Francisella tularensis subsp. holarctica (strain OSU18)

Sub-pathway: D-glyceraldehyde 3-phosphate and glycerone phosphate from D-glucose
Step 2 of 4: Glucose-6-phosphate isomerase, gene pgi (FTH_1430), UniProt Q0BKZ2, EC 5.3.1.9
  alpha-D-glucose 6-phosphate = beta-D-fructose 6-phosphate [RHEA:11816]
  Location: Cytoplasm
  Evidence for the pathway: by sequence model

Sub-pathway: D-glyceraldehyde 3-phosphate from glycerone phosphate
Step 1 of 1: Triosephosphate isomerase, gene tpiA (FTH_1716), UniProt Q0BKA0, EC 5.3.1.1
  D-glyceraldehyde 3-phosphate = dihydroxyacetone phosphate [RHEA:18585]
  Location: Cytoplasm
  Evidence for the pathway: by sequence model

Sub-pathway: pyruvate from D-glyceraldehyde 3-phosphate
Step 2 of 5: Phosphoglycerate kinase, gene pgk (FTH_1122), UniProt Q0BLP2, EC 2.7.2.3
  (2R)-3-phosphoglycerate + ATP = (2R)-3-phospho-glyceroyl phosphate + ADP [RHEA:14801]
  Location: Cytoplasm
  Evidence for the pathway: by sequence model
Step 3 of 5: 2,3-bisphosphoglycerate-independent phosphoglycerate mutase, gene gpmI (FTH_1444), UniProt Q0BKX8, EC 5.4.2.12
  (2R)-2-phosphoglycerate = (2R)-3-phosphoglycerate [RHEA:15901]
  Cofactors: Mn(2+)
  Function: Catalyzes the interconversion of 2-phosphoglycerate and 3-phosphoglycerate.
  Evidence for the pathway: by sequence model
Step 4 of 5: Enolase, gene eno (FTH_1477), UniProt Q0BKV1, EC 4.2.1.11
  (2R)-2-phosphoglycerate = phosphoenolpyruvate + H2O [RHEA:10164]
  Cofactors: Mg(2+)
  Location: Cytoplasm. Secreted. Cell surface
  Function: Catalyzes the reversible conversion of 2-phosphoglycerate (2-PG) into phosphoenolpyruvate (PEP). It is essential for the degradation of carbohydrates via glycolysis.
  Evidence for the pathway: by sequence model

Pathway: glycolysis (carbohydrate degradation) in Francisella tularensis subsp. holarctica (strain OSU18).
